Ubiquinone biosynthesis in Shewanella oneidensis (strain ATCC 700550 / JCM 31522 / CIP 106686 / LMG 19005 / NCIMB 14063 / MR-1)

Class: Cofactor biosynthesis

Member: 4-hydroxybenzoate octaprenyltransferase, gene ubiA (SO_0468), UniProt Q8EJJ5, EC 2.5.1.39
  all-trans-octaprenyl diphosphate + 4-hydroxybenzoate = 4-hydroxy-3-(all-trans-octaprenyl)benzoate + diphosphate [RHEA:27782]
  Cofactors: Mg(2+)
  Location: Cell inner membrane; Multi-pass membrane protein
  Evidence for the pathway: by sequence model
Member: Probable chorismate pyruvate-lyase, gene ubiC (SO_0131), UniProt Q8EKG2, EC 4.1.3.40
  chorismate = 4-hydroxybenzoate + pyruvate [RHEA:16505]
  Location: Cytoplasm
  Function: Removes the pyruvyl group from chorismate, with concomitant aromatization of the ring, to provide 4-hydroxybenzoate (4HB) for the ubiquinone pathway.
  Evidence for the pathway: by sequence model
Member: 3-octaprenyl-4-hydroxybenzoate carboxy-lyase, gene ubiD (SO_0506), UniProt Q8EJG1, EC 4.1.1.98
  a 4-hydroxy-3-(all-trans-polyprenyl)benzoate + H(+) = a 2-(all-trans-polyprenyl)phenol + CO2 [RHEA:41680]
  Cofactors: prenylated FMN, Mn(2+)
  Location: Cell membrane; Peripheral membrane protein
  Evidence for the pathway: by sequence model
Member: Ubiquinone/menaquinone biosynthesis C-methyltransferase UbiE, gene ubiE (SO_4199), UniProt Q8E9R7, EC 2.1.1.163, 2.1.1.201
  a 2-demethylmenaquinol + S-adenosyl-L-methionine = a menaquinol + S-adenosyl-L-homocysteine + H(+) [RHEA:42640]
  a 2-methoxy-6-(all-trans-polyprenyl)benzene-1,4-diol + S-adenosyl-L-methionine = a 5-methoxy-2-methyl-3-(all-trans-polyprenyl)benzene-1,4-diol + S-adenosyl-L-homocysteine + H(+) [RHEA:28286]
  Function: Methyltransferase required for the conversion of demethylmenaquinol (DMKH2) to menaquinol (MKH2) and the conversion of 2-polyprenyl-6-methoxy-1,4-benzoquinol (DDMQH2) to 2-polyprenyl-3-methyl-6-methoxy-1,4-benzoquinol (DMQH2).
  Evidence for the pathway: by sequence model
Member: Ubiquinone biosynthesis O-methyltransferase, gene ubiG (SO_2413), UniProt Q8EEG9, EC 2.1.1.222, 2.1.1.64
  a 3-demethylubiquinol + S-adenosyl-L-methionine = a ubiquinol + S-adenosyl-L-homocysteine + H(+) [RHEA:44380]
  a 3-(all-trans-polyprenyl)benzene-1,2-diol + S-adenosyl-L-methionine = a 2-methoxy-6-(all-trans-polyprenyl)phenol + S-adenosyl-L-homocysteine + H(+) [RHEA:31411]
  Function: O-methyltransferase that catalyzes the 2 O-methylation steps in the ubiquinone biosynthetic pathway.
  Evidence for the pathway: by sequence model
Regulator: Probable protein kinase UbiB, gene ubiB (SO_4201), UniProt Q8E9R5, EC 2.7.-.-
  Location: Cell inner membrane; Multi-pass membrane protein
  Function: Is probably a protein kinase regulator of UbiI activity which is involved in aerobic coenzyme Q (ubiquinone) biosynthesis.
